Serotonin metabolic pathway
The Effects of Chronic Unpredictable Mild Stress and Semi-Pure Diets on the Brain, Gut and Adrenal Medulla in C57BL6 Mice. Mauritz Frederick Herselman, et al. Int J Mol Sci. 2023 Oct;24(19):14618. PMC10572190, S1

The serotonin metabolic pathway. Tryptophan (Trp, shown in green), an essential amino acid, is metabolized in the presynaptic neuron and microglia by tryptophan hydroxylase 2 (TPH2) and indoleamine 2,3-dioxygenase (IDO), respectively. TPH2 hydroxylates Trp into 5-hydroxytryptophan (5-HTP, shown in red), which is then converted into serotonin (5-HT, shown in blue) by aromatic L-amino acid decarboxylase (AADC). Vesicular monoamine transporter 2 (VMAT2, shown in yellow) facilitates the packaging of 5-HT into synaptic vesicles and the subsequent release of 5-HT into the synaptic cleft. 5-HT in the synaptic cleft binds to serotonin receptors (5-HTR) on the postsynaptic neuron, leading to the activation of cell signalling pathways and contributing to the regulation of mood, memory, anxiety, and depression. 5-HT levels in the synaptic cleft are regulated by the serotonin transporter (SERT, shown in purple), which facilitates the reuptake of 5-HT into the presynaptic neuron. 5-HT is broken down in the presynaptic neuron by monoamine oxidase A (MAO-A, shown in orange) to form the waste product 5-hydroxyindoleacetic acid (5-HIAA).

Automatic matches of the figure's words to Homo sapiens gene names (unchecked): TPH2, TDO2, DDC, MAOA, SLC18A2, SLC6A4
